benzoyl-CoA reductase
Rhea reaction RHEA:30199

Enzyme classification: EC 1.3.7.8, benzoyl-CoA reductase
Equation: cyclohexa-1,5-diene-1-carbonyl-CoA + oxidized 2[4Fe-4S]-[ferredoxin] + 2 ADP + 2 phosphate = reduced 2[4Fe-4S]-[ferredoxin] + benzoyl-CoA + 2 ATP + 2 H2O
Participants:
- cyclohexa-1,5-diene-1-carbonyl-CoA [cyclohexa-1,5-diene-1-carbonyl-CoA(4−)]: CHEBI:57374; formula C28H38N7O17P3S, charge -4; SMILES CC(C)(COP(=O)([O-])OP(=O)([O-])OC[C@H]1O[C@@H](n2cnc3c(N)ncnc32)[C@H](O)[C@@H]1OP(=O)([O-])[O-])[C@@H](O)C(=O)NCCC(=O)NCCSC(=O)C1=CCCC=C1
- oxidized 2[4Fe-4S]-[ferredoxin]: GENERIC:10004; reactive part [4Fe-4S](2+) cluster (CHEBI:33722, position 1); reactive part [4Fe-4S](2+) cluster (CHEBI:33722, position 2)
- 2 x ADP [ADP(3−)]: CHEBI:456216; formula C10H12N5O10P2, charge -3; SMILES Nc1ncnc2c1ncn2[C@@H]1O[C@H](COP(=O)([O-])OP(=O)([O-])[O-])[C@@H](O)[C@H]1O
- 2 x phosphate [hydrogenphosphate]: CHEBI:43474; formula HO4P, charge -2; SMILES O=P([O-])([O-])O
- reduced 2[4Fe-4S]-[ferredoxin]: GENERIC:10002; reactive part [4Fe-4S](1+) cluster (CHEBI:33723, position 1); reactive part [4Fe-4S](1+) cluster (CHEBI:33723, position 2)
- benzoyl-CoA [benzoyl-CoA(4−)]: CHEBI:57369; formula C28H36N7O17P3S, charge -4; SMILES CC(C)(COP(=O)([O-])OP(=O)([O-])OC[C@H]1O[C@@H](n2cnc3c(N)ncnc32)[C@H](O)[C@@H]1OP(=O)([O-])[O-])[C@@H](O)C(=O)NCCC(=O)NCCSC(=O)c1ccccc1
- 2 x ATP [ATP(4−)]: CHEBI:30616; formula C10H12N5O13P3, charge -4; SMILES Nc1ncnc2c1ncn2[C@@H]1O[C@H](COP(=O)([O-])OP(=O)([O-])OP(=O)([O-])[O-])[C@@H](O)[C@H]1O
- 2 x H2O [water]: CHEBI:15377; formula H2O, charge 0; SMILES O
Reaction SMILES (left to right): CC(C)(COP(=O)([O-])OP(=O)([O-])OC[C@H]1O[C@@H](N2C=NC3=C2N=CN=C3N)[C@H](O)[C@@H]1OP(=O)([O-])[O-])[C@@H](O)C(=O)NCCC(=O)NCCSC(=O)C1=CCCC=C1.[SH]12[Fe]3[SH]4[Fe]1[SH]1[Fe+]2[SH]3[Fe+]41.[SH]12[Fe]3[SH]4[Fe]1[SH]1[Fe+]2[SH]3[Fe+]41.NC1=NC=NC2=C1N=CN2[C@@H]1O[C@H](COP(=O)([O-])OP(=O)([O-])[O-])[C@@H](O)[C@H]1O.NC1=NC=NC2=C1N=CN2[C@@H]1O[C@H](COP(=O)([O-])OP(=O)([O-])[O-])[C@@H](O)[C@H]1O.O=P([O-])([O-])O.O=P([O-])([O-])O>>[SH]12[Fe]3[SH]4[Fe]1[SH]1[Fe]2[SH]3[Fe+]41.[SH]12[Fe]3[SH]4[Fe]1[SH]1[Fe]2[SH]3[Fe+]41.CC(C)(COP(=O)([O-])OP(=O)([O-])OC[C@H]1O[C@@H](N2C=NC3=C2N=CN=C3N)[C@H](O)[C@@H]1OP(=O)([O-])[O-])[C@@H](O)C(=O)NCCC(=O)NCCSC(=O)C1=CC=CC=C1.NC1=NC=NC2=C1N=CN2[C@@H]1O[C@H](COP(=O)([O-])OP(=O)([O-])OP(=O)([O-])[O-])[C@@H](O)[C@H]1O.NC1=NC=NC2=C1N=CN2[C@@H]1O[C@H](COP(=O)([O-])OP(=O)([O-])OP(=O)([O-])[O-])[C@@H](O)[C@H]1O.[H]O[H].[H]O[H]
Status: approved, chemically balanced.
Gene Ontology function: GO:0018522 benzoyl-CoA reductase activity
Cross-references: MetaCyc 1.3.99.15-RXN; KEGG R02451

Enzymes curated in Swiss-Prot (4 proteins, 1 organisms):
- Thauera aromatica: bcrC, Benzoyl-CoA reductase subunit C (O87874; experimental; PMID:11208796, PMID:8575453); bcrB, Benzoyl-CoA reductase subunit B (O87875; experimental; PMID:11208796, PMID:8575453); bcrA, Benzoyl-CoA reductase subunit A (O87876; experimental; PMID:11208796, PMID:8575453); bcrD, Benzoyl-CoA reductase subunit D (O87877; experimental; PMID:11208796, PMID:8575453)

Literature: PMID:20578740, PMID:8575453
